Equation: adenosine(57)/adenosine(58) in tRNA + 2 S-adenosyl-L-methionine = N(1)-methyladenosine(57)/N(1)-methyladenosine(58) in tRNA + 2 S-adenosyl-L-homocysteine + 2 H(+)
Left side:
- adenosine(57)/adenosine(58) in tRNA: GENERIC:9580; reactive part AMP residue (CHEBI:74411, position 57); reactive part AMP residue (CHEBI:74411, position 58)
- 2 x S-adenosyl-L-methionine [S-adenosyl-L-methionine zwitterion]: CHEBI:59789; formula C15H23N6O5S, charge 1; SMILES C[S+](CC[C@H]([NH3+])C(=O)[O-])C[C@H]1O[C@@H](n2cnc3c(N)ncnc32)[C@H](O)[C@@H]1O
Right side:
- N(1)-methyladenosine(57)/N(1)-methyladenosine(58) in tRNA: GENERIC:9582; reactive part N(1)-methyladenosine 5'-phosphate residue (CHEBI:74491, position 57); reactive part N(1)-methyladenosine 5'-phosphate residue (CHEBI:74491, position 58)
- 2 x S-adenosyl-L-homocysteine [S-adenosyl-L-homocysteine zwitterion]: CHEBI:57856; formula C14H20N6O5S, charge 0; SMILES Nc1ncnc2c1ncn2[C@@H]1O[C@H](CSCC[C@H]([NH3+])C(=O)[O-])[C@@H](O)[C@H]1O
- 2 x H(+) [hydron]: CHEBI:15378; formula H, charge 1; SMILES [H+]
Reaction SMILES (left to right): *O[C@H]1[C@@H](O)[C@H](N2C=NC3=C2N=CN=C3N)O[C@@H]1COP(*)(=O)[O-].*O[C@H]1[C@@H](O)[C@H](N2C=NC3=C2N=CN=C3N)O[C@@H]1COP(*)(=O)[O-].C[S+](CC[C@H]([NH3+])C(=O)[O-])C[C@H]1O[C@@H](N2C=NC3=C2N=CN=C3N)[C@H](O)[C@@H]1O.C[S+](CC[C@H]([NH3+])C(=O)[O-])C[C@H]1O[C@@H](N2C=NC3=C2N=CN=C3N)[C@H](O)[C@@H]1O>>*O[C@H]1[C@@H](O)[C@H](N2C=NC3=C2N=CN(C)C3=N)O[C@@H]1COP(*)(=O)[O-].*O[C@H]1[C@@H](O)[C@H](N2C=NC3=C2N=CN(C)C3=N)O[C@@H]1COP(*)(=O)[O-].NC1=NC=NC2=C1N=CN2[C@@H]1O[C@H](CSCC[C@H]([NH3+])C(=O)[O-])[C@@H](O)[C@H]1O.NC1=NC=NC2=C1N=CN2[C@@H]1O[C@H](CSCC[C@H]([NH3+])C(=O)[O-])[C@@H](O)[C@H]1O.[H+].[H+]
Status: approved, chemically balanced.

Enzymes curated in Swiss-Prot (2 proteins, 2 organisms):
- Pyrococcus abyssi (strain GE5 / Orsay): trmI (Q9V1J7; experimental; PMID:14739239, PMID:20483913)
- Methanocaldococcus jannaschii (strain ATCC 43067 / DSM 2661 / JAL-1 / JCM 10045 / NBRC 100440) (Methanococcus jannaschii): trmI (Q57598; by sequence model)

Literature: PMID:20483913, PMID:14739239

Enzyme classification: EC 2.1.1.219, tRNA (adenine(57)-N(1)/adenine(58)-N(1))-methyltransferase
Gene Ontology function: GO:0043827 tRNA (adenine(57)-N1)/(adenine(58)-N1)-methyltransferase activity
Cross-references: MetaCyc RXN-12469
Rhea entry RHEA:41740.
